Ligand: GHR
Organism: Homo sapiens
Protein name: Growth hormone receptor

Receptors in cell-cell communication lists:
EPOR (Erythropoietin receptor): listed by Cellinker (via LIANA)